Causal activity model. Organism: Mus musculus.

1. protein serine/threonine phosphatase activity, enabled by Ppp2ca [PMID 7592845]
   part of: positive regulation of glycolytic process [PMID 7592845]
   small-molecule activator (+): D-xylulose 5-phosphate(2-) [PMID 7592845]
   directly positively regulates (+) step 3 (Pfkfb1 6-phosphofructo-2-kinase activity) [PMID 7592845]
2. glucose-6-phosphate isomerase activity, enabled by Gpi1 [PMID 2344351]
   occurs in: cytosol [PMID 26080680]
   provides input for step 3 (Pfkfb1 6-phosphofructo-2-kinase activity) [PMID 2344351]
3. 6-phosphofructo-2-kinase activity, enabled by Pfkfb1 [PMID 12230553]
   occurs in: cytosol [PMID 12230553]
   output: beta-D-fructofuranose 2,6-bisphosphate(4-) [PMID 12230553]
   part of: positive regulation of glycolytic process [PMID 12230553]
   directly positively regulates (+) step 4 (Pfkl 6-phosphofructokinase activity) [PMID 12230553]
4. 6-phosphofructokinase activity, enabled by Pfkl [PMID 8172601]
   part of: glycolytic process [PMID 35530161]
   small-molecule activator (+): beta-D-fructofuranose 2,6-bisphosphate(4-) [PMID 12230553]
5. positive regulation of glycolytic process
   occurs in: liver [PMID 12230553]
   positively regulates (+) step 6 (glycolytic process) [PMID 12230553]
6. glycolytic process
   occurs in: liver [PMID 12230553]

Gene products: Gpi1, Pfkfb1, Pfkl, Ppp2ca

Model: Positive regulation of glycolytic process 1 (Mouse)